Curated chemical-gene interactions, Comparative Toxicogenomics Database
Organism: Rattus norvegicus

The compound results in decreased activity of protein:
- Ptgs1 (PMID 21510291)
- Ptgs2 (PMID 9450688)

The compound results in decreased expression of:
- Ptgs1 (PMID 21510291)

Interactions in context:
- the compound inhibits the reaction [[PTGS2 protein results in increased chemical synthesis of Prostaglandins] which results in increased expression of FOS mRNA] (PMID 9450688)

Compound: mofezolac (MeSH C054999)
